# KLHL28
Organism: Homo sapiens
Identifier: Q9NXS3
Protein name: Kelch-like protein 28

Regulation collected from pathway and interaction resources:
1. MYC (Myc proto-oncogene protein) inhibits KLHL28 [SPIKE; PMID 17093053]
2. FOXP3 (Forkhead box protein P3) regulates transcription of KLHL28 [HTRIdb; PMID 20554955]

Intercellular roles and location: intracellular